Relations of Homo sapiens VAPB in Comparative Toxicogenomics Database, through Pathway Commons
Pathway Commons computed the links between genes from records about chemicals. Many just mean that two genes share a chemical or a treatment in the cited papers.

VAPB has its expression controlled by FGF2 [PMID 37664457]; NOG [PMID 27188386].
VAPB has its state changed by OGA.
VAPB is affected by 2,2',4,4',5,5'-hexachlorobiphenyl [PMID 34627992]; 2,3,7,8-tetrachlorodibenzodioxine [PMID 11007951]; CGP 52608 [PMID 28238834]; Cuprizon [PMID 34122009]; FR900359 [PMID 37730182]; antimycin A [PMID 33512557, 34642769]; benzo[a]pyrene diol epoxide I [PMID 19150397]; bisphenol A [PMID 34186270, 37567409]; cadmium atom [PMID 35301059]; clozapine [PMID 34122009]; coumarin [PMID 35688186]; deguelin [PMID 33512557, 34642769]; dorsomorphin [PMID 27188386]; doxorubicin [PMID 29803840]; enzyme inhibitor [PMID 23301498]; ethyl methanesulfonate [PMID 23649840]; fenpyroximate [PMID 34642769]; formaldehyde [PMID 23649840]; geldanamycin [PMID 26705709]; ivermectin [PMID 32959892]; lead(0) [PMID 19921347]; methotrexate [PMID 24449571]; methyl methanesulfonate [PMID 23649840]; methylmercury chloride [PMID 28001369]; picoxystrobin [PMID 33512557].
VAPB is affected by pyrimidifen [PMID 34642769]; quercetin [PMID 35688186]; ribonucleotide; rotenone [PMID 34642769]; sodium arsenite [PMID 30528433]; tebufenpyrad [PMID 33512557, 34642769]; thimerosal [PMID 27188386]; trichostatin A [PMID 24935251, 26272509, 27188386]; vorinostat [PMID 27188386].
VAPB is in a complex with RORA.